20-hydroxyvitamin D2
Bos taurus, Comparative Toxicogenomics Database, MeSH C512456

Effects on cell and tissue processes:
- [22-hydroxycholesterol results in decreased xenobiotic metabolic process] which results in decreased hydroxylation of 20-hydroxyvitamin D2, in Adrenal Cortex, Mitochondria (PMID 24382416)
